Higd1a (MGI:MGI:1930666)
Organism: Mus musculus
Type: Gene Ontology causal activity model

Annotated activities:
- Higd1a acts causally upstream of or within cellular response to hypoxia [direct assay: PMID 21856340]
- Higd1a acts causally upstream of or within negative regulation of apoptotic process [sequence orthology: GO_REF:0000008]
- Higd1a acts causally upstream of or within negative regulation of release of cytochrome c from mitochondria [direct assay: PMID 21856340]
- Higd1a has no recorded molecular function [no data found: GO_REF:0000015]
- Higd1a acts causally upstream of or within positive regulation of protein serine/threonine kinase activity [mutant phenotype: PMID 25683712]
- Higd1a acts causally upstream of or within cellular response to glucose starvation [direct assay: PMID 16815968]
Other statements:
- Higd1a (located in membrane) [direct assay: PMID 16815968]
- Higd1a (located in mitochondrial inner membrane) [direct assay: PMID 16815968]
- Higd1a (located in mitochondrion) [high throughput direct assay: PMID 18614015]